LuxR family transcriptional regulator, glucitol operon activator
KEGG ortholog K16247
Symbol: gutR

[Functional classification]
  KEGG Orthology (KO) > Brite Hierarchies > Protein families: genetic information processing > Transcription factors
  Transcription factors > Prokaryotic type > Helix-turn-helix > LuxR family

[Genes in model organisms]
  Bacillus subtilis subsp. subtilis 168: gutR

[Cross-references]
  COG: COG0457

[References]
  Poon KK et al. Roles of glucitol in the GutR-mediated transcription activation process in Bacillus subtilis: glucitol induces GutR to change its conformation and to bind ATP. J Biol Chem 276:29819-25 (2001) doi:10.1074/jbc.M100905200
  Poon KK et al. Roles of glucitol in the GutR-mediated transcription activation process in Bacillus subtilis: tight binding of GutR to tis binding site. J Biol Chem 276:9620-5 (2001) doi:10.1074/jbc.M009864200
  Ye R et al. Glucitol induction in Bacillus subtilis is mediated by a regulatory factor, GutR. J Bacteriol 176:3321-7 (1994) PMID:8195087
